# GPI11, Gpi11p (Saccharomyces cerevisiae S288c)

Lipid-related gene in the LIPID MAPS Proteome Database (LMP006961). Gene ID 851896. UniProt Q06636.

Synonyms: -
Function: Acts in the GPI biosynthetic pathway between GlcNAc-PI synthesis and GPI transfer to protein. Required for the formation of complete GPI precursors CP1 and CP2
Function: Acts in the GPI biosynthetic pathway between GlcNAc-PI synthesis and GPI transfer to protein. Required for the formation of complete GPI precursors CP1 and CP2. {ECO:0000269 PubMed:10793139}.
Pathway: Glycolipid biosynthesis; glycosylphosphatidylinositol- anchor biosynthesis.
Similarity: Belongs to the PIGF family
Similarity: Belongs to the PIGF family. {ECO:0000305}.
Subcellular Location: Endoplasmic reticulum membrane {ECO:0000269 PubMed:14562095}; Multi-pass membrane protein {ECO:0000269 PubMed:14562095}.
Subcellular Location: Endoplasmic reticulum membrane ; Multi-pass membrane protein .
KEGG pathways: Glycosylphosphatidylinositol(GPI)-anchor biosynthesis; GPI-anchor biosynthesis, core oligosaccharide; Metabolic pathways
Reactome pathways: Metabolism of proteins; Post-translational modification: synthesis of GPI-anchored proteins; Post-translational protein modification; Synthesis of glycosylphosphatidylinositol (GPI)
GO process: GPI anchor biosynthetic process (IMP)
GO component: endoplasmic reticulum (ISS); endoplasmic reticulum membrane (IC); integral component of membrane (IEA)
Domains: GPI biosynthesis protein Pig-F